# Propylthiouracil Drug Metabolism (SMP0130674, PW132342)

Organism: Homo sapiens
Category: Metabolite Pathway / Metabolic

## Summary
Propylthiouracil is a drug that is not metabolized by the human body as determined by current research and biotransformer analysis. Propylthiouracil passes through the liver and is then excreted from the body mainly through the kidney.

## Proteins
Solute carrier organic anion transporter family member 1B1 (SLCO1B1, Q9Y6L6)

## Compounds and other labels in the diagram
Liver; Propylthiouracil

## References
PMID 29126136, PMID 10358072, PMID 10601278, PMID 10644574